MNXR205257: reaction in the MetaNetX namespace

Reaction: 6,7-dihydro-5-oxo-12-epi-LTB4 + H(+) + NADPH = 6,7-dihydro-12-epi-LTB4 + NADP(+)
Mass and charge balanced.
Compounds:
- 6,7-dihydro-5-oxo-12-epi-LTB4 (MNXM1107223; chebi:175293), C20H32O4, charge 0, SMILES CCCCC/C=C\C[C@@H](O)/C=C/C=C/CCC(=O)CCCC(=O)O
- H(+) (MNXM1; mnx:PROTON), H, charge 1, SMILES [H+]
- NADPH (MNXM738702; chebi:57783), C21H26N7O17P3, charge -4, SMILES NC(=O)C1=CN([C@@H]2O[C@H](COP(=O)([O-])OP(=O)([O-])OC[C@H]3O[C@@H](N4C=NC5=C4N=CN=C5N)[C@H](OP(=O)([O-])[O-])[C@@H]3O)[C@@H](O)[C@H]2O)C=CC1
- 6,7-dihydro-12-epi-LTB4 (MNXM38446; chebi:187440), C20H34O4, charge 0, SMILES CCCCC/C=C\C[C@@H](O)/C=C/C=C/CC[C@H](O)CCCC(=O)O
- NADP(+) (MNXM5; chebi:58349), C21H25N7O17P3, charge -3, SMILES NC(=O)C1=CC=C[N+]([C@@H]2O[C@H](COP(=O)([O-])OP(=O)([O-])OC[C@H]3O[C@@H](N4C=NC5=C4N=CN=C5N)[C@H](OP(=O)([O-])[O-])[C@@H]3O)[C@@H](O)[C@H]2O)=C1

The same reaction in each source database:
- VMH HMR_1197: Nicotinamide adenine dinucleotide phosphate + 6,7-dihydro-12-epi-LTB4 => h + Nicotinamide adenine dinucleotide phosphate - reduced + 6,7-dihydro-5-oxo-12-epi-leukotriene B
- VMH HMR_1198: Nicotinamide adenine dinucleotide phosphate + 6,7-dihydro-12-epi-LTB4 => h + Nicotinamide adenine dinucleotide phosphate - reduced + 6,7-dihydro-5-oxo-12-epi-leukotriene B
- VMH HMR_1199: Nicotinamide adenine dinucleotide phosphate + 6,7-dihydro-12-epi-LTB4 => h + Nicotinamide adenine dinucleotide phosphate - reduced + 6,7-dihydro-5-oxo-12-epi-leukotriene B
